PRKX (Homo sapiens): relations recorded in PhosphoSitePlus

PRKX controls phosphorylation of PKD1 [PMID 17980165]; SMAD6 [PMID 16491121].